# CHEBI:166824+CHEBI:53000+HLA-DOA+HLA-DRB5
Organism: Homo sapiens
Identifier: complex of CHEBI:166824_CHEBI:53000_P06340_Q30154

Regulation collected from pathway and interaction resources:
1. LAG3 (Lymphocyte activation gene 3 protein) inhibits CHEBI:166824+CHEBI:53000+HLA-DOA+HLA-DRB5 [SIGNOR; PMID 35413245]